Curated chemical-gene interactions, Comparative Toxicogenomics Database
Organism: Rattus norvegicus

The compound results in increased activity of protein:
- Cyp1a1 (PMID 18493746)

Effects on cell and tissue processes:
- the compound inhibits the reaction [Epinephrine results in increased gluconeogenesis], in Liver (PMID 165683)
- the compound inhibits the reaction [Norepinephrine results in increased gluconeogenesis], in Liver (PMID 165683)
- the compound inhibits the reaction [Phenylephrine results in increased gluconeogenesis], in Liver (PMID 165683)
- the compound inhibits the reaction [Epinephrine results in increased glycogen catabolic process], in Liver (PMID 165683)
- the compound inhibits the reaction [Norepinephrine results in increased glycogen catabolic process], in Liver (PMID 165683)
- the compound inhibits the reaction [Phenylephrine results in increased glycogen catabolic process], in Liver (PMID 165683)
- the compound affects the reaction [Nitroprusside affects regulation of blood pressure], in Cardiovascular System (PMID 20729756)

Compound: Dihydroergotamine (MeSH D004087)
